Organism: Escherichia coli K-12 MG1655
General function: integral component of membrane

Gene Ontology
Function: integral component of membrane

Protein: Protein HokB (hokB, b4428, UniProt P77494)